Possible Drosophila melanogaster genes, matched automatically to the figure's text: ras, pbl, drk, Sos, csw, Cdc42, Gip, Raf, ksr, pnt, eve, Mef2
Possible Homo sapiens genes, matched automatically to the figure's text: GRB2, CDC42, GIP, CDH1

Caption: Schematic model of the FGF signalling cascade in Drosophila melanogaster. FGFs bind to their FGFRs and this interaction is stabilized by heparan sulfate proteoglycans (HSPG). Activation of the FGFR leads to auto- and trans-phosphorylation of their tyrosine kinase domains and to phosphorylation of its adaptor protein Dof. Dof protein is O-GlcNAcylated (O-GlcNAc) and possesses multiple clusters of tyrosine residues directing the signal towards various cascades, three of which—the Csw/Shp2, Grb2/Drk and Src64B pathways—have been proposed to contribute to MAPK activation. This route of FGF signalling is responsible for inducing gene transcription, and executing proliferative and anti-apoptotic responses. Dof also contains a putative binding site for PI3K that could locally modify the phosphatidylinositol (PtdIns) composition of the plasma membrane and thus recruit downstream signalling components for example the RhoGEF Pbl. Pbl acts on the Rac pathway to promote the formation of actin rich protrusions in the mesoderm. Actin polymerisation is required for protrusion formation in a Rac-, Cdc42- and FGF-dependent fashion. Putative interactions are indicated as grey arrows and the putative component of the Drosophila FGF pathway, PI3K, is represented as a circle with no border.
Paper: Functions and Mechanisms of Fibroblast Growth Factor (FGF) Signalling in Drosophila melanogaster. Villö Muha, et al. Int J Mol Sci. 2013 Mar;14(3):5920-5937. PMC3634451, F2
Pathway figure: FGF signalling cascade in Drosophila melanogaster
